MIR19B2 (Homo sapiens): relations recorded in Comparative Toxicogenomics Database

MIR19B2 is affected by Silver [PMID 24974767]; cadmium atom [PMID 24376830].